Small t antigen (UniProt P15000, HMDBP12776); also called ST, ST-AG

Organism: BK virus strain AS
Specific function: Promotes efficient viral genome replication by accelerating both G1 and S phase progression of the cell cycle. Inhibits host PP2A by binding to the A subunit, thereby displacing lower affinity regulatory B subunit. Inactivation of PP2A in turn results in the transactivation of cyclin A and cyclin D1 promoters. Late during the infection cycle, ST may induce dephosphorylation of host MTOR, leading to the inhibition of cap-dependent translation. May establish and maintain high levels of viral genomes during persistent infection in cell culture.
Domains: Papo_T_antigen (PF02380)

Associated metabolites:
Cyclin D1

Gene Ontology:
Biological process: viral reproduction
Cellular component: host cell cytoplasm; host cell nucleus
Molecular function: metal ion binding

References:
PMID 2536111